MNXR177433: RXN-9169.c

Reaction: 2-keto-4-pentenoate = 2-oxopenta-3,4-dienoic acid
Not balanced or not checked.
Compounds:
- 2-keto-4-pentenoate (MNXM1364413; seedM:cpd27712), C5H5O3, charge -1, SMILES C=CCC(=O)C(=O)[O-]
- 2-oxopenta-3,4-dienoic acid (MNXM9887; chebi:133363), C5H4O3, charge 0, SMILES C=C=CC(=O)C(=O)O
EC numbers: 1.-.-.-

The same reaction in each source database:
- ModelSEED rxn25413 (RXN-9169.c): 2-keto-4-pentenoate = 2 H+ + 2-oxopenta-3,4-dienoate
